Relations of Homo sapiens ADAM15 in PhosphoSitePlus, through Pathway Commons

ADAM15 has its phosphorylation controlled by HCK [PMID 11741929]; LCK [PMID 11741929].